Phosphatidylinositol metabolism in Mycobacterium tuberculosis (strain ATCC 25618 / H37Rv)

Class: Phospholipid metabolism

Member: Polyprenol-phosphate-mannose-dependent alpha-(1-2)-phosphatidylinositol mannoside mannosyltransferase, gene Rv2181, UniProt P9WMZ9, EC 2.4.1.-
  Location: Cell membrane; Multi-pass membrane protein
  Function: Responsible for the addition of alpha-(1-2) mannose branches to the linear mannan core on the biosynthetic pathway to mature lipoarabinomannan (LAM).
Member: Probable monoacyl phosphatidylinositol tetramannoside-binding protein LpqW, gene lpqW (Rv1166), UniProt P9WGU7
  Function: May directly or indirectly regulate the accessibility of the key branch point intermediate, monoacyl phosphatidylinositol tetramannoside (AcPIM4), to the elongating alpha-1,6 mannosyltransferases which could regulate the lipoarabinomannans (LAMs) biosynthesis.
Member: GDP-mannose-dependent alpha-mannosyltransferase, gene mgtA (Rv0557), UniProt P9WMY5, EC 2.4.1.-
  Function: Catalyzes the addition of a mannose residue from GDP-D-mannose to GlcAGroAc2 to generate 1,2-di-O-C16/C18:1-(alpha-D-mannopyranosyl)-(1-4)-(alpha-D-glucopyranosyluronic acid)-(1-3)-glycerol(ManGlcAGroAc2).
Member: Phosphatidylinositol mannoside acyltransferase, gene patA (Rv2611c), UniProt P9WMB5, EC 2.3.1.265
  a 2,6-O-bis(alpha-D-mannopyranosyl)-1-phosphatidyl-1D-myo-inositol + an acyl-CoA = a 2-O-(alpha-D-mannosyl)-6-O-(6-O-acyl-alpha-D-mannosyl)-1-phosphatidyl-1D-myo-inositol + CoA [RHEA:52436]
  a 1,2-diacyl-sn-glycero-3-phospho-[alpha-D-mannopyranosyl-(1<->6)-D-myo-inositol] + an acyl-CoA = a 1,2-diacyl-sn-glycero-3-phospho-[alpha-D-6-acyl-mannopyranosyl-(1<->6)-D-myo-inositol] + CoA [RHEA:47412]
  Location: Cell inner membrane; Peripheral membrane protein; Cytoplasmic side
  Function: Catalyzes the transfer of a palmitoyl moiety from palmitoyl-CoA to the 6-position of the mannose ring linked to the 2-position of myo-inositol in phosphatidyl-myo-inositol monomannoside (PIM1) or dimannoside (PIM2) (PubMed:12851411). Essential for growth and survival in axenic cultures and during macrophage infection and in a mouse model of infection (PubMed:33468587).
  Evidence for the pathway: experimental (PMID:12851411)
Member: Phosphatidyl-myo-inositol mannosyltransferase, gene pimA (Rv2610c), UniProt P9WMZ5, EC 2.4.1.345
  a 1,2-diacyl-sn-glycero-3-phospho-(1D-myo-inositol) + GDP-alpha-D-mannose = a 1,2-diacyl-sn-glycero-3-phospho-[alpha-D-mannopyranosyl-(1<->6)-D-myo-inositol] + GDP + H(+) [RHEA:47368] PMID:15939292
  Cofactors: Mg(2+)
  Location: Cell membrane; Peripheral membrane protein; Cytoplasmic side
  Evidence for the pathway: curator inference (PMID:25049093)
Member: GDP-mannose-dependent alpha-(1-6)-phosphatidylinositol monomannoside mannosyltransferase, gene pimB (Rv2188c), UniProt P9WMZ3, EC 2.4.1.346
  a 1,2-diacyl-sn-glycero-3-phospho-[alpha-D-mannopyranosyl-(1<->6)-D-myo-inositol] + GDP-alpha-D-mannose = a 2,6-O-bis(alpha-D-mannopyranosyl)-1-phosphatidyl-1D-myo-inositol + GDP + H(+) [RHEA:52440]
  a 1,2-diacyl-sn-glycero-3-phospho-[alpha-D-6-acyl-mannopyranosyl-(1<->6)-D-myo-inositol] + GDP-alpha-D-mannose = a 2-O-(alpha-D-mannosyl)-6-O-(6-O-acyl-alpha-D-mannosyl)-1-phosphatidyl-1D-myo-inositol + GDP + H(+) [RHEA:52444]
  Evidence for the pathway: curator inference (PMID:19395496)
Member: Polyprenol-phosphate-mannose-dependent alpha-(1-2)-phosphatidylinositol pentamannoside mannosyltransferase, gene pimE (Rv1159), UniProt P9WN01, EC 2.4.1.-
  Location: Cell membrane; Multi-pass membrane protein
  Function: Catalyzes the alpha-1,2 addition of a mannose residue from polyprenol-phosphate-mannose (PPM) to a monoacyl phosphatidylinositol tetramannoside (AcPIM4) to generate a monoacyl phosphatidylinositol pentamannoside (AcPIM5).
  Evidence for the pathway: experimental (PMID:16803893)
